Pathway: thiamine diphosphate biosynthesis
Organism: Novosphingobium aromaticivorans (strain ATCC 700278 / DSM 12444 / CCUG 56034 / CIP 105152 / NBRC 16084 / F199)

Class: Cofactor biosynthesis

Member: Phosphomethylpyrimidine synthase, gene thiC (Saro_1824), UniProt Q2G7A9, EC 4.1.99.17
  5-amino-1-(5-phospho-beta-D-ribosyl)imidazole + S-adenosyl-L-methionine = 4-amino-2-methyl-5-(phosphooxymethyl)pyrimidine + CO + 5'-deoxyadenosine + formate + L-methionine + 3 H(+) [RHEA:24840]
  Cofactors: [4Fe-4S] cluster
  Evidence for the pathway: by sequence model
Member: Thiazole synthase, gene thiG (Saro_3290), UniProt Q2G348, EC 2.8.1.10
  [ThiS sulfur-carrier protein]-C-terminal-Gly-aminoethanethioate + 2-iminoacetate + 1-deoxy-D-xylulose 5-phosphate = [ThiS sulfur-carrier protein]-C-terminal Gly-Gly + 2-[(2R,5Z)-2-carboxy-4-methylthiazol-5(2H)-ylidene]ethyl phosphate + 2 H2O + H(+) [RHEA:26297]
  Location: Cytoplasm
  Evidence for the pathway: by sequence model
